Organism: Homo sapiens

Ligands in cell-cell communication lists:
CCL27 (C-C motif chemokine 27): listed by CellCall (via LIANA), CellChatDB (via LIANA), CellChatDB v2, CellPhoneDB (via LIANA), CellPhoneDB v5, CellTalkDB, Cellinker (via LIANA), ConnectomeDB2025, Guide to Pharmacology (via LIANA), HPMR (via LIANA), ICELLNET (via LIANA), ICELLNET v2, Kirouac 2010 (via LIANA), LIANA consensus, LRdb, NicheNet v1, NicheNet v2, OmniPath ligrecextra, Pavlicev 2017, Qiao 2014, Ramilowski 2015, connectomeDB2020, iTALK; CCL signalling; secreted signaling; KEGG: hsa04060; Signaling by Chemokines; ligand-receptor; Chemokine: CC; secreted ligand; literature supported; stimulation; cytokine; PMID 24218476, 22633458, 11821900, 12718728, 10725697, 10725696, 10781587
CCL28 (C-C motif chemokine 28): listed by Baccin 2019 (via LIANA), CellCall (via LIANA), CellChatDB (via LIANA), CellChatDB v2, CellPhoneDB (via LIANA), CellPhoneDB v5, CellTalkDB, Cellinker (via LIANA), ConnectomeDB2025, EMBRACE (via LIANA), Guide to Pharmacology (via LIANA), ICELLNET (via LIANA), ICELLNET v2, LIANA consensus, LRdb, NicheNet v1, NicheNet v2, OmniPath ligrecextra, Pavlicev 2017, Qiao 2014, Ramilowski 2015, connectomeDB2020, iTALK; CCL signalling; secreted signaling; KEGG: hsa04060; Signaling by Chemokines; ligand-receptor; Chemokine: CC; secreted ligand; literature supported; stimulation; cytokine; PMID 22633458, 10781587, 10975800
CCL7 (C-C motif chemokine 7): listed by Baccin 2019 (via LIANA), CellCall (via LIANA), CellPhoneDB (via LIANA), CellTalkDB, Cellinker (via LIANA), ConnectomeDB2025, EMBRACE (via LIANA), LIANA consensus, LRdb, NicheNet v1, NicheNet v2, OmniPath ligrecextra, Qiao 2014, Ramilowski 2015, connectomeDB2020, iTALK; secreted ligand; literature supported; predicted; stimulation; cytokine; PMID 9364936, 10706668
CCL2 (C-C motif chemokine 2): listed by Baccin 2019 (via LIANA), CellCall (via LIANA), CellPhoneDB (via LIANA), CellTalkDB, Cellinker (via LIANA), ConnectomeDB2025, LIANA consensus, LRdb, NicheNet v1, NicheNet v2, OmniPath ligrecextra, Qiao 2014, Ramilowski 2015, connectomeDB2020, iTALK; secreted ligand; literature supported; predicted; stimulation; cytokine; PMID 9364936, 10706668
CCL25 (C-C motif chemokine 25): listed by Baccin 2019 (via LIANA), CellCall (via LIANA), CellTalkDB, Cellinker (via LIANA), ConnectomeDB2025, EMBRACE (via LIANA), LIANA consensus, LRdb, NicheNet v1, NicheNet v2, OmniPath ligrecextra, Qiao 2014, Ramilowski 2015, connectomeDB2020, iTALK; secreted ligand; literature supported; predicted; stimulation; cytokine; PMID 10706668
CCL19 (C-C motif chemokine 19): listed by Baccin 2019 (via LIANA), CellCall (via LIANA), CellTalkDB, Cellinker (via LIANA), ConnectomeDB2025, LIANA consensus, LRdb, NicheNet v1, NicheNet v2, OmniPath ligrecextra, Qiao 2014, Ramilowski 2015, connectomeDB2020, iTALK; secreted ligand; literature supported; predicted; stimulation; cytokine; PMID 10706668
CXCL13 (C-X-C motif chemokine 13): listed by Baccin 2019 (via LIANA), CellCall (via LIANA), CellTalkDB, Cellinker (via LIANA), LIANA consensus, LRdb, NicheNet v1, NicheNet v2, OmniPath ligrecextra, Qiao 2014, Ramilowski 2015, connectomeDB2020, iTALK; secreted ligand; literature supported; predicted; stimulation; cytokine; PMID 10706668
CCL21 (C-C motif chemokine 21): listed by CellCall (via LIANA), ConnectomeDB2025, LIANA consensus, NicheNet v1, Qiao 2014, connectomeDB2020; secreted ligand; predicted; PMID 10706668
CCL13 (C-C motif chemokine 13): listed by ConnectomeDB2025, EMBRACE (via LIANA), OmniPath ligrecextra; stimulation; PMID 9364936
CXCL12 (Stromal cell-derived factor 1): listed by CellCall (via LIANA), NicheNet v1, Qiao 2014; predicted
ASRGL1 (Isoaspartyl peptidase/L-asparaginase): listed by Kirouac 2010 (via LIANA), OmniPath ligrecextra; stimulation
CCL5 (C-C motif chemokine 5): listed by ConnectomeDB2025, NicheNet v1; predicted; PMID 9364936
CCL8 (C-C motif chemokine 8): listed by Baccin 2019 (via LIANA), OmniPath ligrecextra; stimulation; PMID 9364936
NAT10 (RNA cytidine acetyltransferase): listed by Kirouac 2010 (via LIANA), OmniPath ligrecextra; stimulation
PDLIM3 (PDZ and LIM domain protein 3): listed by Kirouac 2010 (via LIANA), OmniPath ligrecextra; stimulation
AGT (Angiotensinogen): listed by NicheNet v1; predicted
ANXA1 (Annexin A1): listed by NicheNet v1; predicted
APLN (Apelin): listed by NicheNet v1; predicted
APP (Amyloid-beta precursor protein): listed by NicheNet v1; predicted
C3 (Complement C3): listed by NicheNet v1; predicted
C5 (Complement C5): listed by NicheNet v1; predicted
CCL11 (Eotaxin): listed by OmniPath ligrecextra; stimulation; PMID 9364936
CCL20 (C-C motif chemokine 20): listed by NicheNet v1; predicted
CCL27 (ALP / CTACK): listed by Kirouac 2010
CORT (Cortistatin): listed by NicheNet v1; predicted
CXCL10 (C-X-C motif chemokine 10): listed by NicheNet v1; predicted
CXCL11 (C-X-C motif chemokine 11): listed by NicheNet v1; predicted
CXCL16 (C-X-C motif chemokine 16): listed by NicheNet v1; predicted
CXCL2 (C-X-C motif chemokine 2): listed by NicheNet v1; predicted
CXCL3 (C-X-C motif chemokine 3): listed by NicheNet v1; predicted
CXCL5 (C-X-C motif chemokine 5): listed by NicheNet v1; predicted
CXCL6 (C-X-C motif chemokine 6): listed by NicheNet v1; predicted
CXCL9 (C-X-C motif chemokine 9): listed by NicheNet v1; predicted
GAL (Galanin peptides): listed by NicheNet v1; predicted
HEBP1 (Heme-binding protein 1): listed by NicheNet v1; predicted
INSL5 (Insulin-like peptide INSL5): listed by NicheNet v1; predicted
KNG1 (Kininogen-1): listed by NicheNet v1; predicted
NMS (Neuromedin-S): listed by NicheNet v1; predicted
NMU (Neuromedin-U): listed by NicheNet v1; predicted
NPB (Neuropeptide B): listed by NicheNet v1; predicted
NPW (Neuropeptide W): listed by NicheNet v1; predicted
NPY (Pro-neuropeptide Y): listed by NicheNet v1; predicted
PDYN (Proenkephalin-B): listed by NicheNet v1; predicted
PENK (Proenkephalin-A): listed by NicheNet v1; predicted
PF4 (Platelet factor 4): listed by NicheNet v1; predicted
PMCH (Pro-MCH): listed by NicheNet v1; predicted
PNOC (Prepronociceptin): listed by NicheNet v1; predicted
POMC (Pro-opiomelanocortin): listed by NicheNet v1; predicted
PPBP (Platelet basic protein): listed by NicheNet v1; predicted
PPY (Pancreatic polypeptide prohormone): listed by NicheNet v1; predicted
PYY (Peptide YY): listed by NicheNet v1; predicted
RLN3 (Relaxin-3): listed by NicheNet v1; predicted
SAA1 (Serum amyloid A-1 protein): listed by NicheNet v1; predicted
SST (Somatostatin): listed by NicheNet v1; predicted

Receptor: CCR10
Protein name: C-C chemokine receptor type 10